MNXR99380: Fatty acid omega oxidation(MC10-->w-OHMC10)er

Reaction: decanoate + H(+) + O2 + NADPH = 10-hydroxydecanoate + NADP(+) + H2O
Mass and charge balanced.

The same reaction in each source database:
- BiGG FAOXMC10OHMC10r (Fatty acid omega oxidation(MC10-->w-OHMC10)er): H2O H2O + Nicotinamide adenine dinucleotide phosphate + W-hydroxydecanoicacid = H+ + Nicotinamide adenine dinucleotide phosphate - reduced + O2 O2 + Decanoate (n-C10:0)
- VMH FAOXMC10OHMC10r: O2 + h + Nicotinamide adenine dinucleotide phosphate - reduced + Decanoate (n-C10:0) => Water + Nicotinamide adenine dinucleotide phosphate + w-hydroxydecanoicacid
